MNXR120130: reaction in the MetaNetX namespace

Reaction: 4-methyl-proline + NAD(P)H + O2 = NAD(P) + 3-hydroxy-4-methyl-L-proline + H2O
Not balanced or not checked.
EC numbers: 1.14.13

The same reaction in each source database:
- MetaCyc RXN-16492: 4-methyl-proline + NAD(P)H + H+ + dioxygen => 3-hydroxy-4-methyl-L-proline + NAD(P)+ + H2O
- ModelSEED rxn48191: O2 + H+ + NADH-P-OR-NOP + 4-methyl-proline = H2O + NAD-P-OR-NOP + 3-hydroxy-4-methyl-L-proline
